Armepavine
KEGG compound C09342

[Properties]
- Formula: C19H23NO3
- Exact mass: 313.1678
- Mol weight: 313.39

[Cross-references]
- CAS: 524-20-9
- PubChem: 11533
- KNApSAcK: C00001810
- NIKKAJI: J869.385D
